Organism: Pseudomonas syringae pv. tomato (strain ATCC BAA-871 / DC3000)

Member: Uronate dehydrogenase, gene udh (PSPTO_1053), UniProt Q888H1, EC 1.1.1.203
  beta-D-galacturonate + NAD(+) = D-galactaro-1,5-lactone + NADH + H(+) [RHEA:22404] PMID:19060141
  beta-D-glucuronate + NAD(+) = D-glucaro-1,5-lactone + NADH + H(+) [RHEA:43500] PMID:19060141
  Function: Catalyzes the oxidation of beta-D-galacturonate and beta-D-glucuronate to galactarate and D-glucarate, respectively. Cannot use NADP(+) instead of NAD(+) as cosubstrate.

Pathway: D-galacturonate degradation via prokaryotic oxidative pathway (carbohydrate acid metabolism) in Pseudomonas syringae pv. tomato (strain ATCC BAA-871 / DC3000).
